High-throughput cluster 258
Organism: Saccharomyces cerevisiae S288C
Source: YHTP2008, clusters from affinity purification and mass spectrometry

Subunits:
AMD1
YJL070C